Pathway figure: CGRP-induced anxiety-like behavior through epigenetic regulation of the p-HP1G–KLF11–MAOB–dopamine pathway
Paper: CGRP causes anxiety via HP1γ–KLF11–MAOB pathway and dopamine in the dorsal hippocampus. Narumi Hashikawa-Hobara, et al. Commun Biol. 2024;7(NA). PMC10951359, F6
Candidate Homo sapiens genes, from OCR of the figure and alias matching: HP, KLF11, MAOB

Caption: CGRP promotes the phosphorylation of HP1γ, leading to the detachment of HP1γ from methylated histone H3, thereby loosening chromatin condensation and activating the transcription of KLF11. KLF11, in turn, increases the transcription of the dopamine metabolizing enzyme MAOB, suggesting that the activation of dopamine metabolism induces anxiety
